Ofloxacin
organism not stated, Comparative Toxicogenomics Database, MeSH D015242

Ofloxacin results in decreased activity of protein:
- DNASE1 (PMID 1384518)

Interactions in context:
- Ofloxacin inhibits the reaction [SLC22A2 protein results in increased uptake of 1-Methyl-4-phenylpyridinium] (PMID 20924140)
